Caption: Endogenous Abl kinases directly phosphorylate SHP-2 on Y580, which increases sustained ERK activation in response to PDGF (Figs. ,)(). Abl kinases also induce phosphorylation of Y63 and Y279 () presumably by activating unknown tyrosine kinases (X, Y). Phosphorylation of Y63 potentiates mitogenic signaling in fibroblasts (), while phosphorylation of Y279 negatively regulates ERK activation () and proliferation (). Abl kinases also activate a Rac/JNK pathway (), which may be dependent or independent of SHP-2 ()(dotted lines).
Paper: SHP-2 IS A NOVEL TARGET OF ABL KINASES DURING CELL PROLIFERATION. Sayan Mitra, et al. J Cell Sci. ;121(Pt 20):3335-3346. PMC2681299, F8
Pathway figure: SHP-2 IS A NOVEL TARGET OF ABL KINASES DURING CELL PROLIFERATION
